MNXR195901: reaction in the MetaNetX namespace

Reaction: 19-Hydroxytabersonine (MNXM1370726) = Horhammericine (MNXM1371851)
Not balanced or not checked.
Compounds:
- 19-Hydroxytabersonine (MNXM1370726; chebi:797), C21H24N2O3, charge 0, SMILES COC(=O)C1=C2NC3=C(C=CC=C3)[C@@]23CCN2CC=C[C@@](C(C)O)(C1)[C@H]23
- Horhammericine (MNXM1371851; keggC:C11677), C21H24N2O4, charge 0, SMILES COC(=O)C1=C2NC3=C(C=CC=C3)[C@@]23CCN2CC4OC4[C@@](C(C)O)(C1)[C@H]23

The same reaction in each source database:
- KEGG R05871: 19-Hydroxytabersonine <=> Horhammericine
